MRM1: innate immunity interactions
Curated in InnateDB. Organism: Homo sapiens.

MRM1 interacts with BMI1 (physical association). coimmunoprecipitation, epithelial cell, prostate gland, PMID 24457600; affinity chromatography technology, PMID 24457600